# a (2R)-2-hydroxy-3-oxopropanoyl-[acp]:acceptor oxidoreductase (3-hydroxylating)
KEGG reaction R13699

Equation
(2R)-2-Hydroxy-3-oxopropanoyl-[acyl-carrier-protein] + H2O + Acceptor <=> Hydroxymalonyl-[acp] + Reduced acceptor
